Organism: Lactococcus lactis subsp. lactis Il1403
Source: RegPrecise 3
Regulator type: RNA regulatory element
Size: 1 genes in 1 operons
Method: comparative genomics reconstruction; positions are relative to the first gene's start codon

Regulated operons:
Operon serS
  Element: TAAAATAAATCTAGA... at -326 (score 74.5)
  serS (L150515): Seryl-tRNA synthetase (EC 6.1.1.11)

Regulon: T-box(Ser) regulon
Biological process: Amino acid metabolism
Effector: Ser-tRNA
Regulator family: RF00230
Regulog: T-box(Ser) - Streptococcaceae
